Type: synthetic organic, approved drug

Targets:
CYP11B2 [CYP11B2] (inhibitor, inhibition, selective; pKi 7.9; human; PMID 27872236)
CYP11B2 (inhibitor, inhibition; pKi 8.4; monkey; PMID 27872236)

Ligand: baxdrostat